A KEGG ortholog group

## Reactions catalysed
- 3 N5-Anhydromevalonyl-N5-hydroxy-L-ornithine <=> Fusarinine C (R13754)

## Pathways
- Biosynthesis of various siderophores (map00975)
- Metabolic pathways (map01100)
- Biosynthesis of secondary metabolites (map01110)

## Modules
- Fusarinine C biosynthesis, ornithine => fusarinine C (M01071)

The ortholog described above: fusarinine C synthase
KEGG ortholog K22152
Symbol: SIDD

## Cross-references
- COG: COG1020 COG4908 COG3433

## References
- Schrettl M et al. Distinct roles for intra- and extracellular siderophores during Aspergillus fumigatus infection. PLoS Pathog 3:1195-207 (2007) doi:10.1371/journal.ppat.0030128
